# AT1G13750
Organism: Arabidopsis thaliana

Receptors in cell-cell communication lists:
1. BRL2 (Serine/threonine-protein kinase BRI1-like 2): listed by PlantPhoneDB; from IntAct; from BIOGRID